Organism: Salmonella typhi

Sub-pathway: UDP-4-deoxy-4-formamido-beta-L-arabinose from UDP-alpha-D-glucuronate
Step 1 of 3: Bifunctional polymyxin resistance protein ArnA, gene arnA (STY2529), UniProt Q8Z540, EC 2.1.2.13, 1.1.1.305
  UDP-alpha-D-glucuronate + NAD(+) = UDP-beta-L-threo-pentopyranos-4-ulose + CO2 + NADH [RHEA:24702]
  UDP-4-amino-4-deoxy-beta-L-arabinose + (6R)-10-formyltetrahydrofolate = UDP-4-deoxy-4-formamido-beta-L-arabinose + (6S)-5,6,7,8-tetrahydrofolate + H(+) [RHEA:24706]
  Function: Bifunctional enzyme that catalyzes the oxidative decarboxylation of UDP-glucuronic acid (UDP-GlcUA) to UDP-4-keto-arabinose (UDP-Ara4O) and the addition of a formyl group to UDP-4-amino-4-deoxy-L-arabinose (UDP-L-Ara4N) to form UDP-L-4-formamido-arabinose (UDP-L-Ara4FN). The modified arabinose is attached to lipid A and is required for resistance to polymyxin and cationic antimicrobial peptides.
  Evidence for the pathway: by sequence model
Step 2 of 3: UDP-4-amino-4-deoxy-L-arabinose--oxoglutarate aminotransferase, gene arnB (STY2527), UniProt Q8Z542, EC 2.6.1.87
  UDP-4-amino-4-deoxy-beta-L-arabinose + 2-oxoglutarate = UDP-beta-L-threo-pentopyranos-4-ulose + L-glutamate [RHEA:24710]
  Cofactors: pyridoxal 5'-phosphate
  Evidence for the pathway: by sequence model
Step 3 of 3: Bifunctional polymyxin resistance protein ArnA, gene arnA (STY2529), UniProt Q8Z540, EC 2.1.2.13, 1.1.1.305
  UDP-alpha-D-glucuronate + NAD(+) = UDP-beta-L-threo-pentopyranos-4-ulose + CO2 + NADH [RHEA:24702]
  UDP-4-amino-4-deoxy-beta-L-arabinose + (6R)-10-formyltetrahydrofolate = UDP-4-deoxy-4-formamido-beta-L-arabinose + (6S)-5,6,7,8-tetrahydrofolate + H(+) [RHEA:24706]
  Evidence for the pathway: by sequence model

Pathway: UDP-4-deoxy-4-formamido-beta-L-arabinose biosynthesis (nucleotide-sugar biosynthesis) in Salmonella typhi.
